Organism: Salmonella arizonae (strain ATCC BAA-731 / CDC346-86 / RSK2980)

Sub-pathway: D-xylulose 5-phosphate from L-arabinose (bacterial route)
Step 1 of 3: L-arabinose isomerase, gene araA (SARI_02903), UniProt A9MQF1, EC 5.3.1.4
  beta-L-arabinopyranose = L-ribulose [RHEA:14821]
  Cofactors: Mn(2+)
  Function: Catalyzes the conversion of L-arabinose to L-ribulose.
  Evidence for the pathway: by sequence model
Step 2 of 3: Ribulokinase, gene araB (SARI_02902), UniProt A9MQF0, EC 2.7.1.16
  D-ribulose + ATP = D-ribulose 5-phosphate + ADP + H(+) [RHEA:17601]
  L-ribulose + ATP = L-ribulose 5-phosphate + ADP + H(+) [RHEA:22072]
  Evidence for the pathway: by sequence model

Pathway: L-arabinose degradation via L-ribulose (carbohydrate degradation) in Salmonella arizonae (strain ATCC BAA-731 / CDC346-86 / RSK2980).
